Caption: Differences in antigen processing reduce the capacity of macrophages for cross-presentation. Two different cross-presentation pathways have been described: the vacuolar pathway (left) and the cytoplasmic pathway (right). (1) Higher proteolytic activity in the macrophage phagolysosomes leads to a more rapid degradation of ingested antigens and limits their presentation on MHCI. (2) Macrophage capacity to translocate antigens from the phagosome to the cytosol is lower than in DC. As this step is critical for the cytoplasmic pathway, it limits cross-presentation in macrophages. (3) Finally, expression of the cytosolic exonuclease TREX1 is increased in macrophages in response to external stimuli such as irradiation or TLR4 agonists. this limits cGAS-STING pathway activation and type I interferon secretion, which facilitate antigen persistence in phagolysosomes and cross-presentation. cGAS, cyclic GMP-AMP synthase; DC, dendritic cells; ER, endoplasmic reticulum; MHCI, major histocompatibility complex I; STING, stimulator of interferon genes; TAP, transporter associated with antigen processing; TLR, toll-like receptor; TREX1, three-prime repair exonuclease 1.
Paper: Phagocytic function of tumor-associated macrophages as a key determinant of tumor progression control: a review. Marc Lecoultre, et al. J Immunother Cancer. 2020;8(2):e001408. PMC7747550, F3
Pathway figure: Differences in antigen processing reduce the capacity of macrophages for cross-presentation
